Caption: Ammonia enters the skeletal muscle via the transport proteins Rh B and G. In the muscle, ammonia activates transforming growth factor β activated kinase 1 (TAK1) that activates TRAF6. Activated TRAF6 (k63 polyubiquitination) activates IK kinase (IKK) that in turn phosphorylates NFkB inhibitor protein IKB. Phospho IKB is degraded via a proteasome pathway releasing p65NFkB that enters the nucleus and transcriptionally upregulates myostatin.
Paper: Sarcopenia from mechanism to diagnosis and treatment in liver disease. Srinivasan Dasarathy, et al. J Hepatol. ;65(6):1232-1244. PMC5116259, F1
Pathway figure: Sarcopenia from mechanism to diagnosis and treatment in liver disease
